Curated chemical-gene interactions, Comparative Toxicogenomics Database
Organism: Gallus gallus

Interactions in context:
- the compound binds to and results in increased activity of AR protein (PMID 33049310)
- the compound binds to and results in increased activity of ESR1 protein (PMID 33049310)

Compound: chrysin (MeSH C043561)
